Enzyme: sarcosine/dimethylglycine N-methyltransferase
EC 2.1.1.157
Class: Transferases > Transferring one-carbon groups > Methyltransferases
Systematic name: S-adenosyl-L-methionine:sarcosine(or N,N-dimethylglycine) N-methyltransferase [N,N-dimethylglycine(or betaine)-forming]
Also called: ApDMT; sarcosine-dimethylglycine methyltransferase; SDMT; sarcosine dimethylglycine N-methyltransferase; S-adenosyl-L-methionine:N,N-dimethylglycine N-methyltransferase

[Reaction]
  2 S-adenosyl-L-methionine + sarcosine = 2 S-adenosyl-L-homocysteine + betaine (overall reaction)
  (1a) S-adenosyl-L-methionine + sarcosine = S-adenosyl-L-homocysteine + N,N-dimethylglycine
  (1b) S-adenosyl-L-methionine + N,N-dimethylglycine = S-adenosyl-L-homocysteine + betaine

[Reactions in KEGG]
  S-Adenosyl-L-methionine + Sarcosine <=> S-Adenosyl-L-homocysteine + N,N-Dimethylglycine (R07243)
  2 S-Adenosyl-L-methionine + Sarcosine <=> 2 S-Adenosyl-L-homocysteine + Betaine (R10061)
  S-Adenosyl-L-methionine + N,N-Dimethylglycine <=> S-Adenosyl-L-homocysteine + Betaine (R07244)

[Substrates]
  S-adenosyl-L-methionine; sarcosine; N,N-dimethylglycine

[Products]
  S-adenosyl-L-homocysteine; betaine; N,N-dimethylglycine

[Pathways]
  Glycine, serine and threonine metabolism (map00260)
  Metabolic pathways (map01100)

[Comment]
  Cells of the oxygen-evolving halotolerant cyanobacterium Aphanocthece halophytica synthesize betaine from glycine by a three-step methylation process. The first enzyme, EC 2.1.1.156, glycine/sarcosine N-methyltransferase, leads to the formation of either sarcosine or N,N-dimethylglycine, which is further methylated to yield betaine (N,N,N-trimethylglycine) by the action of this enzyme. Both of these enzymes can catalyse the formation of N,N-dimethylglycine from sarcosine [3]. The reactions are strongly inhibited by S-adenosyl-L-homocysteine.

[Orthologs]
  glycine/sarcosine/dimethylglycine N-methyltransferase (gsmt-sdmt, K24071)
  sarcosine/dimethylglycine N-methyltransferase (sdmt, K18897)

[History]
  EC 2.1.1.157 created 2005, modified 2010

[References]
  Nyyssola A et al. Extreme halophiles synthesize betaine from glycine by methylation. J Biol Chem 275:22196-201 (2000) PMID:10896953
  Nyyssola A et al. Characterization of glycine sarcosine N-methyltransferase and sarcosine dimethylglycine N-methyltransferase. Appl Environ Microbiol 67:2044-50 (2001) PMID:11319079
  Waditee R et al. Isolation and functional characterization of N-methyltransferases that catalyze betaine synthesis from glycine in a halotolerant photosynthetic organism Aphanothece halophytica. J Biol Chem 278:4932-42 (2003) PMID:12466265
